Curated chemical-gene interactions, Comparative Toxicogenomics Database (part 14 of 14)
Organism: Mus musculus

- [Tetrachlorodibenzodioxin co-treated with the compound] results in increased expression of UBE3C mRNA (PMID 17942748)
- [Tetrachlorodibenzodioxin co-treated with the compound] results in increased expression of UBL3 mRNA (PMID 17942748)
- [Tetrachlorodibenzodioxin co-treated with the compound] results in increased expression of UBL5 mRNA (PMID 17942748)
- [Tetrachlorodibenzodioxin co-treated with the compound] results in increased expression of UBQLN1 mRNA (PMID 17942748)
- [Tetrachlorodibenzodioxin co-treated with the compound] results in increased expression of UBTD1 mRNA (PMID 17942748)
- [Tetrachlorodibenzodioxin co-treated with the compound] results in increased expression of UBTF mRNA (PMID 17942748)
- [Tetrachlorodibenzodioxin co-treated with the compound] results in increased expression of UBXD2 mRNA (PMID 17942748)
- [Tetrachlorodibenzodioxin co-treated with the compound] results in increased expression of UCK2 mRNA (PMID 17942748)
- [Tetrachlorodibenzodioxin co-treated with the compound] results in increased expression of UCKL1 mRNA (PMID 17942748)
- [Tetrachlorodibenzodioxin co-treated with the compound] results in increased expression of UCP2 mRNA (PMID 17942748)
- [Tetrachlorodibenzodioxin co-treated with the compound] results in increased expression of UGCG mRNA (PMID 17942748)
- [Tetrachlorodibenzodioxin co-treated with the compound] results in increased expression of UGGT1 mRNA (PMID 17942748)
- [Tetrachlorodibenzodioxin co-treated with the compound] results in increased expression of UGP2 mRNA (PMID 17942748)
- [Tetrachlorodibenzodioxin co-treated with the compound] results in increased expression of UGT1A6 mRNA (PMID 17942748)
- [Tetrachlorodibenzodioxin co-treated with the compound] results in increased expression of UHRF1 mRNA (PMID 17942748)
- [Tetrachlorodibenzodioxin co-treated with the compound] results in increased expression of UIMC1 mRNA (PMID 17942748)
- [Tetrachlorodibenzodioxin co-treated with the compound] results in increased expression of ULK2 mRNA (PMID 17942748)
- [Tetrachlorodibenzodioxin co-treated with the compound] results in increased expression of UMPS mRNA (PMID 17942748)
- [Tetrachlorodibenzodioxin co-treated with the compound] results in increased expression of UNC50 mRNA (PMID 17942748)
- [Tetrachlorodibenzodioxin co-treated with the compound] results in increased expression of UNC5B mRNA (PMID 17942748)
- [Tetrachlorodibenzodioxin co-treated with the compound] results in increased expression of UNC5C mRNA (PMID 17942748)
- [Tetrachlorodibenzodioxin co-treated with the compound] results in increased expression of UPF1 mRNA (PMID 17942748)
- [Tetrachlorodibenzodioxin co-treated with the compound] results in increased expression of UPP1 mRNA (PMID 17942748)
- [Ibuprofen co-treated with hydroxyibuprofen co-treated with Diclofenac co-treated with the compound] results in decreased expression of UQCC2 mRNA (PMID 37844793)
- [Tetrachlorodibenzodioxin co-treated with the compound] results in increased expression of UQCR11 mRNA (PMID 17942748)
- [Tetrachlorodibenzodioxin co-treated with the compound] results in increased expression of UQCRB mRNA (PMID 17942748)
- [Tetrachlorodibenzodioxin co-treated with the compound] results in increased expression of UQCRC1 mRNA (PMID 17942748)
- [Tetrachlorodibenzodioxin co-treated with the compound] results in increased expression of UQCRFS1 mRNA (PMID 17942748)
- [Tetrachlorodibenzodioxin co-treated with the compound] results in increased expression of UQCRH mRNA (PMID 17942748)
- [Tetrachlorodibenzodioxin co-treated with the compound] results in increased expression of USP1 mRNA (PMID 17942748)
- [Tetrachlorodibenzodioxin co-treated with the compound] results in decreased expression of USP2 mRNA (PMID 17942748)
- [Tetrachlorodibenzodioxin co-treated with the compound] results in increased expression of USP21 mRNA (PMID 17942748)
- [Tetrachlorodibenzodioxin co-treated with the compound] results in increased expression of USP39 mRNA (PMID 17942748)
- [Tetrachlorodibenzodioxin co-treated with the compound] results in increased expression of USP4 mRNA (PMID 17942748)
- [Tetrachlorodibenzodioxin co-treated with the compound] results in increased expression of USP42 mRNA (PMID 17942748)
- [Tetrachlorodibenzodioxin co-treated with the compound] results in increased expression of USP48 mRNA (PMID 17942748)
- [Tetrachlorodibenzodioxin co-treated with the compound] results in increased expression of USP54 mRNA (PMID 17942748)
- [Tetrachlorodibenzodioxin co-treated with the compound] results in increased expression of USP7 mRNA (PMID 17942748)
- [Tetrachlorodibenzodioxin co-treated with the compound] results in increased expression of UTF1 mRNA (PMID 17942748)
- [Tetrachlorodibenzodioxin co-treated with the compound] results in increased expression of UTP14A mRNA (PMID 17942748)
- [Tetrachlorodibenzodioxin co-treated with the compound] results in increased expression of UTS2R mRNA (PMID 17942748)
- [Tetrachlorodibenzodioxin co-treated with the compound] results in increased expression of VAMP8 mRNA (PMID 17942748)
- [Tetrachlorodibenzodioxin co-treated with the compound] results in increased expression of VASP mRNA (PMID 17942748)
- [Tetrachlorodibenzodioxin co-treated with the compound] results in increased expression of VAV1 mRNA (PMID 17942748)
- [Tetrachlorodibenzodioxin co-treated with the compound] results in increased expression of VBP1 mRNA (PMID 17942748)
- [Tetrachlorodibenzodioxin co-treated with the compound] results in increased expression of VCAM1 mRNA (PMID 17942748)
- [Tetrachlorodibenzodioxin co-treated with the compound] results in increased expression of VCP mRNA (PMID 17942748)
- [Tetrachlorodibenzodioxin co-treated with the compound] results in increased expression of VDAC1 mRNA (PMID 17942748)
- [Tetrachlorodibenzodioxin co-treated with the compound] results in increased expression of VDAC3 mRNA (PMID 17942748)
- [Tetrachlorodibenzodioxin co-treated with the compound] results in increased expression of VEZF1 mRNA (PMID 17942748)
- [Tetrachlorodibenzodioxin co-treated with the compound] results in increased expression of VGLL4 mRNA (PMID 17942748)
- [Tetrachlorodibenzodioxin co-treated with the compound] results in increased expression of VHL mRNA (PMID 17942748)
- [Tetrachlorodibenzodioxin co-treated with the compound] results in increased expression of VIM mRNA (PMID 17942748)
- [Tetrachlorodibenzodioxin co-treated with the compound] results in increased expression of VIPR2 mRNA (PMID 17942748)
- [Tetrachlorodibenzodioxin co-treated with the compound] results in increased expression of VKORC1 mRNA (PMID 17942748)
- [Tetrachlorodibenzodioxin co-treated with the compound] results in increased expression of VNN3 mRNA (PMID 17942748)
- [Tetrachlorodibenzodioxin co-treated with the compound] results in increased expression of VPS16 mRNA (PMID 17942748)
- [Tetrachlorodibenzodioxin co-treated with the compound] results in increased expression of VPS28 mRNA (PMID 17942748)
- [Tetrachlorodibenzodioxin co-treated with the compound] results in increased expression of VPS29 mRNA (PMID 17942748)
- [Tetrachlorodibenzodioxin co-treated with the compound] results in increased expression of VPS33A mRNA (PMID 17942748)
- [Tetrachlorodibenzodioxin co-treated with the compound] results in increased expression of WDR1 mRNA (PMID 17942748)
- [Tetrachlorodibenzodioxin co-treated with the compound] results in increased expression of WDR36 mRNA (PMID 17942748)
- [Tetrachlorodibenzodioxin co-treated with the compound] results in increased expression of WDR37 mRNA (PMID 17942748)
- [Tetrachlorodibenzodioxin co-treated with the compound] results in increased expression of WDR4 mRNA (PMID 17942748)
- [Tetrachlorodibenzodioxin co-treated with the compound] results in increased expression of WDR45 mRNA (PMID 17942748)
- [Tetrachlorodibenzodioxin co-treated with the compound] results in increased expression of WDR46 mRNA (PMID 17942748)
- [Tetrachlorodibenzodioxin co-treated with the compound] results in increased expression of WDR47 mRNA (PMID 17942748)
- [Tetrachlorodibenzodioxin co-treated with the compound] results in increased expression of WDR5 mRNA (PMID 17942748)
- [Tetrachlorodibenzodioxin co-treated with the compound] results in increased expression of WFDC1 mRNA (PMID 17942748)
- [Tetrachlorodibenzodioxin co-treated with the compound] results in increased expression of WFDC18 mRNA (PMID 17942748)
- [Tetrachlorodibenzodioxin co-treated with the compound] results in increased expression of WFS1 mRNA (PMID 17942748)
- [Tetrachlorodibenzodioxin co-treated with the compound] results in increased expression of WHRN mRNA (PMID 17942748)
- [Tetrachlorodibenzodioxin co-treated with the compound] results in increased expression of WNT3A mRNA (PMID 17942748)
- [Tetrachlorodibenzodioxin co-treated with the compound] results in increased expression of WNT4 mRNA (PMID 17942748)
- [Tetrachlorodibenzodioxin co-treated with the compound] results in increased expression of WNT6 mRNA (PMID 17942748)
- [Tetrachlorodibenzodioxin co-treated with the compound] results in increased expression of WRAP73 mRNA (PMID 17942748)
- [Tetrachlorodibenzodioxin co-treated with the compound] results in increased expression of WSB2 mRNA (PMID 17942748)
- [Tetrachlorodibenzodioxin co-treated with the compound] results in increased expression of XAB2 mRNA (PMID 17942748)
- [Tetrachlorodibenzodioxin co-treated with the compound] results in increased expression of XBP1 mRNA (PMID 17942748)
- [Tetrachlorodibenzodioxin co-treated with the compound] results in increased expression of XK mRNA (PMID 17942748)
- [Tetrachlorodibenzodioxin co-treated with the compound] results in increased expression of XPC mRNA (PMID 17942748)
- [Tetrachlorodibenzodioxin co-treated with the compound] results in increased expression of XPNPEP1 mRNA (PMID 17942748)
- [Tetrachlorodibenzodioxin co-treated with the compound] results in increased expression of XPNPEP2 mRNA (PMID 17942748)
- [Tetrachlorodibenzodioxin co-treated with the compound] results in increased expression of XRCC3 mRNA (PMID 17942748)
- [Tetrachlorodibenzodioxin co-treated with the compound] results in increased expression of YARS1 mRNA (PMID 17942748)
- [Tetrachlorodibenzodioxin co-treated with the compound] results in increased expression of YBX3 mRNA (PMID 17942748)
- [Tetrachlorodibenzodioxin co-treated with the compound] results in increased expression of YIF1A mRNA (PMID 17942748)
- [Tetrachlorodibenzodioxin co-treated with the compound] results in increased expression of YPEL1 mRNA (PMID 17942748)
- [Tetrachlorodibenzodioxin co-treated with the compound] results in increased expression of YTHDF2 mRNA (PMID 17942748)
- [Tetrachlorodibenzodioxin co-treated with the compound] results in increased expression of YWHAB mRNA (PMID 17942748)
- [Tetrachlorodibenzodioxin co-treated with the compound] results in increased expression of YWHAE mRNA (PMID 17942748)
- [Tetrachlorodibenzodioxin co-treated with the compound] results in increased expression of YWHAH mRNA (PMID 17942748)
- [Tetrachlorodibenzodioxin co-treated with the compound] results in increased expression of YWHAQ mRNA (PMID 17942748)
- [Ibuprofen co-treated with hydroxyibuprofen co-treated with Diclofenac co-treated with the compound] results in decreased expression of ZAR1 mRNA (PMID 37844793)
- [Tetrachlorodibenzodioxin co-treated with the compound] results in increased expression of ZBTB48 mRNA (PMID 17942748)
- [Tetrachlorodibenzodioxin co-treated with the compound] results in increased expression of ZBTB7B mRNA (PMID 17942748)
- [Tetrachlorodibenzodioxin co-treated with the compound] results in increased expression of ZC3H3 mRNA (PMID 17942748)
- [Tetrachlorodibenzodioxin co-treated with the compound] results in increased expression of ZC3H7A mRNA (PMID 17942748)
- [Tetrachlorodibenzodioxin co-treated with the compound] results in increased expression of ZC3H8 mRNA (PMID 17942748)
- [Tetrachlorodibenzodioxin co-treated with the compound] results in increased expression of ZC3HAV1 mRNA (PMID 17942748)
- [Tetrachlorodibenzodioxin co-treated with the compound] results in increased expression of ZDHHC12 mRNA (PMID 17942748)
- [Tetrachlorodibenzodioxin co-treated with the compound] results in increased expression of ZDHHC14 mRNA (PMID 17942748)
- [Tetrachlorodibenzodioxin co-treated with the compound] results in increased expression of ZDHHC16 mRNA (PMID 17942748)
- [Tetrachlorodibenzodioxin co-treated with the compound] results in increased expression of ZDHHC3 mRNA (PMID 17942748)
- [Tetrachlorodibenzodioxin co-treated with the compound] results in increased expression of ZDHHC5 mRNA (PMID 17942748)
- [Tetrachlorodibenzodioxin co-treated with the compound] results in increased expression of ZDHHC9 mRNA (PMID 17942748)
- [Tetrachlorodibenzodioxin co-treated with the compound] results in increased expression of ZEB1 mRNA (PMID 17942748)
- [Tetrachlorodibenzodioxin co-treated with the compound] results in increased expression of ZFAND5 mRNA (PMID 17942748)
- [Tetrachlorodibenzodioxin co-treated with the compound] results in increased expression of ZFP105 mRNA (PMID 17942748)
- [Tetrachlorodibenzodioxin co-treated with the compound] results in increased expression of ZFP148 mRNA (PMID 17942748)
- [Tetrachlorodibenzodioxin co-treated with the compound] results in increased expression of ZFP207 mRNA (PMID 17942748)
- [Tetrachlorodibenzodioxin co-treated with the compound] results in increased expression of ZFP212 mRNA (PMID 17942748)
- [Tetrachlorodibenzodioxin co-treated with the compound] results in increased expression of ZFP219 mRNA (PMID 17942748)
- [Tetrachlorodibenzodioxin co-treated with the compound] results in increased expression of ZFP330 mRNA (PMID 17942748)
- [Tetrachlorodibenzodioxin co-treated with the compound] results in increased expression of ZFP36 mRNA (PMID 17942748)
- [Tetrachlorodibenzodioxin co-treated with the compound] results in increased expression of ZFP367 mRNA (PMID 17942748)
- [Tetrachlorodibenzodioxin co-treated with the compound] results in increased expression of ZFP385A mRNA (PMID 17942748)
- [Tetrachlorodibenzodioxin co-treated with the compound] results in increased expression of ZFP410 mRNA (PMID 17942748)
- [Tetrachlorodibenzodioxin co-treated with the compound] results in increased expression of ZFP42 mRNA (PMID 17942748)
- [Tetrachlorodibenzodioxin co-treated with the compound] results in increased expression of ZFP423 mRNA (PMID 17942748)
- [Tetrachlorodibenzodioxin co-treated with the compound] results in increased expression of ZFP512 mRNA (PMID 17942748)
- [Tetrachlorodibenzodioxin co-treated with the compound] results in increased expression of ZFP60 mRNA (PMID 17942748)
- [Tetrachlorodibenzodioxin co-treated with the compound] results in increased expression of ZFP622 mRNA (PMID 17942748)
- [Tetrachlorodibenzodioxin co-treated with the compound] results in increased expression of ZFP644 mRNA (PMID 17942748)
- [Tetrachlorodibenzodioxin co-treated with the compound] results in increased expression of ZFP91 mRNA (PMID 17942748)
- [Tetrachlorodibenzodioxin co-treated with the compound] results in increased expression of ZFPL1 mRNA (PMID 17942748)
- [Tetrachlorodibenzodioxin co-treated with the compound] results in increased expression of ZFY2 mRNA (PMID 17942748)
- [Tetrachlorodibenzodioxin co-treated with the compound] results in increased expression of ZFYVE19 mRNA (PMID 17942748)
- [Tetrachlorodibenzodioxin co-treated with the compound] results in increased expression of ZGPAT mRNA (PMID 17942748)
- [Tetrachlorodibenzodioxin co-treated with the compound] results in increased expression of ZIC1 mRNA (PMID 17942748)
- [Tetrachlorodibenzodioxin co-treated with the compound] results in increased expression of ZKSCAN6 mRNA (PMID 17942748)
- [Tetrachlorodibenzodioxin co-treated with the compound] results in increased expression of ZMPSTE24 mRNA (PMID 17942748)
- [Tetrachlorodibenzodioxin co-treated with the compound] results in increased expression of ZMYND10 mRNA (PMID 17942748)
- [Tetrachlorodibenzodioxin co-treated with the compound] results in decreased expression of ZMYND11 mRNA (PMID 17942748)
- [Tetrachlorodibenzodioxin co-treated with the compound] results in increased expression of ZMYND8 mRNA (PMID 17942748)
- [Tetrachlorodibenzodioxin co-treated with the compound] results in increased expression of ZNHIT2 mRNA (PMID 17942748)
- [Tetrachlorodibenzodioxin co-treated with the compound] results in increased expression of ZNRF1 mRNA (PMID 17942748)
- [Ibuprofen co-treated with hydroxyibuprofen co-treated with Diclofenac co-treated with the compound] results in decreased expression of ZP1 mRNA (PMID 37844793)
- [Ibuprofen co-treated with hydroxyibuprofen co-treated with Diclofenac co-treated with the compound] results in decreased expression of ZP2 mRNA (PMID 37844793)
- Melatonin inhibits the reaction [the compound results in increased cleavage of ZP2 protein] (PMID 31931096)
- [Ibuprofen co-treated with hydroxyibuprofen co-treated with Diclofenac co-treated with the compound] results in decreased expression of ZP3 mRNA (PMID 37844793)
- [Tetrachlorodibenzodioxin co-treated with the compound] results in increased expression of ZRANB2 mRNA (PMID 17942748)
- [Tetrachlorodibenzodioxin co-treated with the compound] results in increased expression of ZSCAN21 mRNA (PMID 17942748)
- [Tetrachlorodibenzodioxin co-treated with the compound] results in increased expression of ZSWIM3 mRNA (PMID 17942748)
- [Tetrachlorodibenzodioxin co-treated with the compound] results in increased expression of ZYX mRNA (PMID 17942748)

Effects on cell and tissue processes:
- the compound results in increased apoptotic process, in Oocytes (PMID 31931096)
- Melatonin inhibits the reaction [the compound results in increased apoptotic process], in Oocytes (PMID 31931096)
- the compound affects bile acid metabolic process, in Plasma (PMID 34058177)
- [the compound affects bile acid metabolic process] which results in increased abundance of Bile Acids and Salts, in Plasma (PMID 34058177)
- [the compound affects bile acid metabolic process] which results in increased abundance of Taurocholic Acid, in Plasma (PMID 34058177)
- [the compound affects bile acid metabolic process] which results in increased abundance of taurohyodeoxycholic acid, in Plasma (PMID 34058177)
- [the compound affects bile acid metabolic process] which results in increased abundance of tauromuricholic acid, in Plasma (PMID 34058177)
- [the compound co-treated with Metformin] affects bile acid metabolic process, in Plasma (PMID 34058177)
- [[the compound co-treated with Metformin] affects bile acid metabolic process] which results in increased abundance of Cholic Acid, in Plasma (PMID 34058177)
- [[the compound co-treated with Metformin] affects bile acid metabolic process] which results in increased abundance of Taurochenodeoxycholic Acid, in Plasma (PMID 34058177)
- [[the compound co-treated with Metformin] affects bile acid metabolic process] which results in increased abundance of taurohyodeoxycholic acid, in Plasma (PMID 34058177)
- [[the compound co-treated with Metformin] affects bile acid metabolic process] which results in increased abundance of tauromuricholic acid, in Plasma (PMID 34058177)
- [[the compound co-treated with Metformin] affects bile acid metabolic process] which results in increased abundance of ursodoxicoltaurine, in Plasma (PMID 34058177)
- Metformin promotes the reaction [[the compound affects bile acid metabolic process] which results in increased abundance of Bile Acids and Salts], in Plasma (PMID 34058177)
- Metformin promotes the reaction [[the compound affects bile acid metabolic process] which results in increased abundance of Taurocholic Acid], in Plasma (PMID 34058177)
- Metformin promotes the reaction [[the compound affects bile acid metabolic process] which results in increased abundance of tauromuricholic acid], in Plasma (PMID 34058177)
- [the compound co-treated with Metformin] results in decreased bile acid secretion, in Liver (PMID 34058177)
- [[the compound co-treated with Metformin] results in decreased bile acid secretion] which results in decreased secretion of Cholic Acid, in Liver (PMID 34058177)
- [[the compound co-treated with Metformin] results in decreased bile acid secretion] which results in decreased secretion of muricholic acid, in Liver (PMID 34058177)
- [[the compound co-treated with Metformin] results in decreased bile acid secretion] which results in decreased secretion of Taurocholic Acid, in Liver (PMID 34058177)
- [[the compound co-treated with Metformin] results in decreased bile acid secretion] which results in decreased secretion of Taurodeoxycholic Acid, in Liver (PMID 34058177)
- [[the compound co-treated with Metformin] results in decreased bile acid secretion] which results in decreased secretion of Taurolithocholic Acid, in Liver (PMID 34058177)
- [[the compound co-treated with Metformin] results in decreased bile acid secretion] which results in decreased secretion of tauromuricholic acid, in Liver (PMID 34058177)
- [[the compound co-treated with Metformin] results in decreased bile acid secretion] which results in decreased secretion of ursodoxicoltaurine, in Liver (PMID 34058177)
- the compound results in decreased bile acid secretion, in Liver (PMID 34058177)
- [the compound results in decreased bile acid secretion] which results in decreased secretion of Taurodeoxycholic Acid, in Liver (PMID 34058177)
- [the compound results in decreased bile acid secretion] which results in decreased secretion of Taurolithocholic Acid, in Liver (PMID 34058177)
- [the compound results in decreased bile acid secretion] which results in decreased secretion of tauromuricholic acid, in Liver (PMID 34058177)
- [the compound results in decreased bile acid secretion] which results in decreased secretion of ursodoxicoltaurine, in Liver (PMID 34058177)
- the compound results in decreased binding of sperm to zona pellucida, in Oocytes (PMID 31931096)
- [the compound results in increased cleavage of ZP2 protein] which results in decreased binding of sperm to zona pellucida, in Oocytes (PMID 31931096)
- Melatonin inhibits the reaction [the compound results in decreased binding of sperm to zona pellucida], in Oocytes (PMID 31931096)
- Melatonin inhibits the reaction [[the compound results in increased cleavage of ZP2 protein] which results in decreased binding of sperm to zona pellucida], in Oocytes (PMID 31931096)
- the compound results in increased branching involved in mammary gland duct morphogenesis, in Mammary Glands, Animal (PMID 31201878)
- the compound results in decreased calcium ion homeostasis, in Fetal Blood, Serum (PMID 27690074)
- [the compound results in decreased calcium ion homeostasis] which results in decreased abundance of Calcium, in Fetal Blood, Serum (PMID 27690074)
- the compound results in increased cell population proliferation, in Bile Ducts (PMID 34058177)
- the compound results in decreased cellular response to insulin stimulus, in Pancreas (PMID 29935216)
- Streptozocin promotes the reaction [the compound results in decreased cellular response to insulin stimulus], in Pancreas (PMID 29935216)
- the compound affects cholesterol metabolic process, in Liver (PMID 34058177)
- [the compound affects cholesterol metabolic process] which results in increased abundance of Cholesterol, in Liver (PMID 34058177)
- [Metformin co-treated with the compound] affects cholesterol metabolic process, in Liver (PMID 34058177)
- [[Metformin co-treated with the compound] affects cholesterol metabolic process] which results in increased abundance of Cholesterol, in Liver (PMID 34058177)
- the compound results in decreased copper ion homeostasis, in Fetal Blood, Serum (PMID 27690074)
- [the compound results in decreased copper ion homeostasis] which results in decreased abundance of Copper, in Fetal Blood, Serum (PMID 27690074)
- the compound results in increased DNA methylation, in Embryo, Mammalian, Urogenital System, Mesoderm (PMID 31463084)
- the compound results in decreased estrous cycle, in Ovary (PMID 30675821)
- the compound results in decreased estrous cycle, in Genitalia, Female (PMID 30675821)
- the compound affects female mating behavior (PMID 24798382)
- the compound results in decreased fertilization, in Oocytes (PMID 31931096)
- Melatonin inhibits the reaction [the compound results in decreased fertilization], in Oocytes (PMID 31931096)
- the compound affects glucose homeostasis, in Blood (PMID 29935216)
- the compound promotes the reaction [Streptozocin affects glucose homeostasis], in Blood (PMID 29935216)
- the compound results in increased inflammatory response, in Liver (PMID 34058177)
- Metformin inhibits the reaction [the compound results in increased inflammatory response], in Liver (PMID 34058177)
- the compound affects male mating behavior (PMID 24798382)
- the compound results in increased mammary duct terminal end bud growth, in Mammary Glands, Animal (PMID 31201878)
- the compound results in increased mammary gland bud morphogenesis, in Mammary Glands, Animal (PMID 29526645)
- the compound affects mammary gland development, in Mammary Glands, Animal (PMID 39349146)
- bisphenol S promotes the reaction [the compound results in increased mammary gland duct morphogenesis], in Mammary Glands, Animal (PMID 31201878)
- the compound affects mitochondrion localization, in Oocytes, Mitochondria (PMID 31931096)
- Melatonin inhibits the reaction [the compound affects mitochondrion localization], in Oocytes, Mitochondria (PMID 31931096)
- the compound results in increased negative regulation of cell population proliferation, in Liver (PMID 28973534)
- bisphenol S inhibits the reaction [the compound results in increased negative regulation of organ growth], in Seminal Vesicles (PMID 31201878)
- the compound results in increased negative regulation of organ growth, in Seminal Vesicles (PMID 31201878)
- the compound results in increased negative regulation of progesterone secretion, in Serum (PMID 30675821)
- [Ibuprofen co-treated with hydroxyibuprofen co-treated with Diclofenac co-treated with the compound] results in increased negative regulation of reproductive process, in Ovary, Testis (PMID 37844793)
- [the compound co-treated with IL17A protein] results in increased neutrophil extravasation, in Liver (PMID 36329302)
- the compound results in increased ovarian follicle atresia, in Ovary (PMID 30675821)
- [Ibuprofen co-treated with hydroxyibuprofen co-treated with Diclofenac co-treated with the compound] results in increased positive regulation of apoptotic process, in Seminiferous Tubules (PMID 37844793)
- alisol B 23-acetate inhibits the reaction [[the compound results in increased positive regulation of bile acid secretion] which results in increased abundance of Bile Acids and Salts], in Liver, Serum (PMID 26040663)
- [the compound results in increased positive regulation of bile acid secretion] which results in increased abundance of Bile Acids and Salts, in Liver, Serum (PMID 26040663)
- the compound results in increased positive regulation of cellular extravasation, in Liver (PMID 27818225)
- SRT1720 inhibits the reaction [the compound results in increased positive regulation of cellular extravasation], in Liver (PMID 27818225)
- [Ibuprofen co-treated with hydroxyibuprofen co-treated with Diclofenac co-treated with the compound] results in increased positive regulation of multicellular organism growth, in Body Regions (PMID 37844793)
- [Ibuprofen co-treated with hydroxyibuprofen co-treated with Diclofenac co-treated with the compound] results in increased positive regulation of organ growth, in Testis (PMID 37844793)
- the compound affects reactive oxygen species biosynthetic process, in Oocytes, Intracellular Space (PMID 31931096)
- [the compound affects reactive oxygen species biosynthetic process] which results in increased abundance of Reactive Oxygen Species, in Oocytes, Intracellular Space (PMID 31931096)
- Melatonin inhibits the reaction [[the compound affects reactive oxygen species biosynthetic process] which results in increased abundance of Reactive Oxygen Species], in Oocytes, Intracellular Space (PMID 31931096)
- [Ibuprofen co-treated with hydroxyibuprofen co-treated with Diclofenac co-treated with the compound] results in decreased seminiferous tubule development, in Seminiferous Tubules (PMID 37844793)
- [Ibuprofen co-treated with hydroxyibuprofen co-treated with Diclofenac co-treated with the compound] results in increased seminiferous tubule development, in Seminiferous Tubules (PMID 37844793)
- [Ibuprofen co-treated with hydroxyibuprofen co-treated with Diclofenac co-treated with the compound] results in decreased spermatid development, in Seminiferous Tubules (PMID 37844793)
- the compound results in decreased stem cell differentiation, in Embryo, Mammalian, Cell Line, Embryoid Bodies (PMID 32205227)

Compound: Ethinyl Estradiol (MeSH D004997)
